Curated chemical-gene interactions, Comparative Toxicogenomics Database
Organism: Mus musculus

Effects on cell and tissue processes:
- Bortezomib promotes the reaction [the compound results in increased cell death], in Hepatocytes, Cell Line, Tumor (PMID 24291039)
- the compound promotes the reaction [Bortezomib results in increased cell death], in Hepatocytes, Cell Line, Tumor (PMID 24291039)
- the compound results in increased cell death, in Hepatocytes, Cell Line, Tumor (PMID 24291039)
- Bortezomib promotes the reaction [the compound results in decreased cell population proliferation], in Hepatocytes, Cell Line, Tumor (PMID 24291039)
- the compound affects the reaction [Bortezomib results in decreased cell population proliferation], in Hepatocytes, Cell Line, Tumor (PMID 24291039)
- the compound promotes the reaction [Bortezomib results in decreased cell population proliferation], in Hepatocytes, Cell Line, Tumor (PMID 24291039)
- the compound results in decreased cell population proliferation, in Hepatocytes, Cell Line, Tumor (PMID 24291039)

Compound: gambogic acid (MeSH C052659)
